Curated chemical-gene interactions, Comparative Toxicogenomics Database (part 23 of 72)
Organism: Homo sapiens

- [Air Pollutants results in increased abundance of the compound] which results in decreased expression of GABRE mRNA (PMID 38156290)
- [Air Pollutants results in increased abundance of the compound] which results in increased expression of GABRE mRNA (PMID 35653832)
- [Air Pollutants results in increased abundance of the compound] which affects the methylation of GABRG1 gene (PMID 35835166)
- [Air Pollutants results in increased abundance of the compound] which results in increased expression of GAD1 mRNA (PMID 38156290)
- [Air Pollutants results in increased abundance of the compound analog] which results in increased expression of GADD45A mRNA (PMID 38156290)
- [Air Pollutants results in increased abundance of the compound] which results in decreased expression of GADD45A mRNA (PMID 37586242)
- [Air Pollutants results in increased abundance of the compound] which results in increased expression of GADD45A mRNA (PMID 26298100, 38156290)
- [[Gasoline co-treated with 1-Butanol] results in increased abundance of [the compound co-treated with Polycyclic Aromatic Hydrocarbons]] which results in increased expression of GADD45A mRNA (PMID 29432896)
- [[Gasoline co-treated with Ethanol] results in increased abundance of [the compound co-treated with Polycyclic Aromatic Hydrocarbons]] which results in increased expression of GADD45A mRNA (PMID 29432896)
- [[Gasoline co-treated with isobutyl alcohol] results in increased abundance of [the compound co-treated with Polycyclic Aromatic Hydrocarbons]] which results in increased expression of GADD45A mRNA (PMID 29432896)
- [Gasoline results in increased abundance of [the compound co-treated with Polycyclic Aromatic Hydrocarbons]] which results in increased expression of GADD45A mRNA (PMID 29432896)
- oxidized-L-alpha-1-palmitoyl-2-arachidonoyl-sn-glycero-3-phosphorylcholine promotes the reaction [the compound affects the expression of GADD45A mRNA] (PMID 17655762)
- the compound promotes the reaction [oxidized-L-alpha-1-palmitoyl-2-arachidonoyl-sn-glycero-3-phosphorylcholine affects the expression of GADD45A mRNA] (PMID 17655762)
- [Air Pollutants results in increased abundance of the compound analog] which results in decreased expression of GADD45B mRNA (PMID 38156290)
- [Air Pollutants results in increased abundance of the compound] which results in decreased expression of GADD45B mRNA (PMID 38156290)
- [[Gasoline co-treated with 1-Butanol] results in increased abundance of [the compound co-treated with Polycyclic Aromatic Hydrocarbons]] which results in increased expression of GADD45B mRNA (PMID 29432896)
- oxidized-L-alpha-1-palmitoyl-2-arachidonoyl-sn-glycero-3-phosphorylcholine promotes the reaction [the compound affects the expression of GADD45B mRNA] (PMID 17655762)
- the compound promotes the reaction [oxidized-L-alpha-1-palmitoyl-2-arachidonoyl-sn-glycero-3-phosphorylcholine affects the expression of GADD45B mRNA] (PMID 17655762)
- [Air Pollutants results in increased abundance of the compound] which results in decreased expression of GAL3ST3 mRNA (PMID 38200189)
- [Air Pollutants results in increased abundance of the compound analog] which results in decreased expression of GALK1 mRNA (PMID 38156290)
- [Air Pollutants results in increased abundance of the compound] which results in decreased expression of GALK1 mRNA (PMID 38156290)
- 2-methyl-2H-pyrazole-3-carboxylic acid (2-methyl-4-o-tolylazophenyl)amide inhibits the reaction [the compound results in decreased expression of GALK2 mRNA] (PMID 28655636)
- [Vehicle Emissions results in increased abundance of the compound] which results in increased expression of GALK2 mRNA (PMID 36877189)
- [[Gasoline co-treated with isobutyl alcohol] results in increased abundance of [the compound co-treated with Polycyclic Aromatic Hydrocarbons]] which results in decreased expression of GALNT11 mRNA (PMID 29432896)
- 2-methyl-2H-pyrazole-3-carboxylic acid (2-methyl-4-o-tolylazophenyl)amide inhibits the reaction [the compound results in increased expression of GALNT14 mRNA] (PMID 28655636)
- [Air Pollutants results in increased abundance of the compound] which results in decreased expression of GALNT15 mRNA (PMID 38156290)
- [Air Pollutants results in increased abundance of the compound] which results in decreased expression of GALNT2 mRNA (PMID 38156290)
- [Air Pollutants results in increased abundance of the compound analog] which results in increased expression of GALNT5 mRNA (PMID 38156290)
- [Air Pollutants results in increased abundance of the compound] which results in increased expression of GALNT5 mRNA (PMID 38156290)
- [Air Pollutants results in increased abundance of the compound] which results in decreased expression of GALNT7 mRNA (PMID 37586242)
- [Air Pollutants results in increased abundance of the compound] which results in increased expression of GALNT9 mRNA (PMID 37586242)
- [Air Pollutants results in increased abundance of the compound] which results in increased expression of GALR2 mRNA (PMID 37586242)
- [Air Pollutants results in increased abundance of the compound analog] which results in decreased expression of GAMT mRNA (PMID 38156290)
- [Air Pollutants results in increased abundance of the compound] which results in decreased expression of GAMT mRNA (PMID 38156290)
- [Vehicle Emissions results in increased abundance of the compound] which results in decreased expression of GAPVD1 mRNA (PMID 36877189)
- [Air Pollutants results in increased abundance of the compound] which results in decreased expression of GAR1 mRNA (PMID 37586242)
- 2-methyl-2H-pyrazole-3-carboxylic acid (2-methyl-4-o-tolylazophenyl)amide inhibits the reaction [the compound results in decreased expression of GAREM1 mRNA] (PMID 28655636)
- [Air Pollutants results in increased abundance of the compound analog] which results in increased expression of GAREM2 mRNA (PMID 38156290)
- [Air Pollutants results in increased abundance of the compound] which results in increased expression of GAREM2 mRNA (PMID 38156290)
- [Air Pollutants results in increased abundance of the compound] which results in decreased expression of GARRE1 mRNA (PMID 37586242)
- [Air Pollutants results in increased abundance of the compound analog] which results in increased expression of GARS1 mRNA (PMID 38156290)
- [Air Pollutants results in increased abundance of the compound] which results in increased expression of GARS1 mRNA (PMID 38156290)
- [Gasoline results in increased abundance of [the compound co-treated with Polycyclic Aromatic Hydrocarbons]] which results in increased expression of GARS1 mRNA (PMID 29432896)
- [Vehicle Emissions results in increased abundance of the compound] which results in decreased expression of GARS1 mRNA (PMID 36877189)
- [Air Pollutants results in increased abundance of the compound analog] which results in decreased expression of GAS1 mRNA (PMID 38156290)
- [Air Pollutants results in increased abundance of the compound] which results in decreased expression of GAS1 mRNA (PMID 38156290)
- [[Gasoline co-treated with 1-Butanol] results in increased abundance of [the compound co-treated with Polycyclic Aromatic Hydrocarbons]] which results in decreased expression of GAS1 mRNA (PMID 29432896)
- [[Gasoline co-treated with Ethanol] results in increased abundance of [the compound co-treated with Polycyclic Aromatic Hydrocarbons]] which results in decreased expression of GAS1 mRNA (PMID 29432896)
- [Gasoline results in increased abundance of [the compound co-treated with Polycyclic Aromatic Hydrocarbons]] which results in decreased expression of GAS1 mRNA (PMID 29432896)
- [Air Pollutants results in increased abundance of the compound analog] which results in decreased expression of GAS1RR mRNA (PMID 38156290)
- [Air Pollutants results in increased abundance of the compound] which results in decreased expression of GAS1RR mRNA (PMID 38156290)
- [Air Pollutants results in increased abundance of the compound analog] which results in decreased expression of GAS2L1 mRNA (PMID 38156290)
- [Air Pollutants results in increased abundance of the compound] which results in decreased expression of GAS2L1 mRNA (PMID 38156290)
- [Air Pollutants results in increased abundance of the compound] which results in decreased expression of GAS2L3 mRNA (PMID 37586242)
- [Air Pollutants results in increased abundance of the compound analog] which results in increased expression of GAS5 mRNA (PMID 38156290)
- [Air Pollutants results in increased abundance of the compound] which results in increased expression of GAS5 mRNA (PMID 38156290)
- [Air Pollutants results in increased abundance of the compound analog] which results in decreased expression of GAS6 mRNA (PMID 38156290)
- [Air Pollutants results in increased abundance of the compound] which results in decreased expression of GAS6 mRNA (PMID 38156290)
- [[Gasoline co-treated with 1-Butanol] results in increased abundance of [the compound co-treated with Polycyclic Aromatic Hydrocarbons]] which results in increased expression of GAS6 mRNA (PMID 29432896)
- [[Gasoline co-treated with Ethanol] results in increased abundance of [the compound co-treated with Polycyclic Aromatic Hydrocarbons]] which results in increased expression of GAS6 mRNA (PMID 29432896)
- [Air Pollutants results in increased abundance of the compound] which results in decreased expression of GAS6-DT mRNA (PMID 38156290)
- [Air Pollutants results in increased abundance of the compound] which results in decreased expression of GAS8-AS1 mRNA (PMID 38200189)
- [Air Pollutants results in increased abundance of the compound] which results in increased expression of GASK1A mRNA (PMID 37586242)
- [Air Pollutants results in increased abundance of the compound] which results in decreased expression of GASK1B mRNA (PMID 37586242)
- [Air Pollutants results in increased abundance of the compound] which results in increased expression of GATA3-AS1 mRNA (PMID 37586242)
- [Vehicle Emissions results in increased abundance of the compound] which results in increased expression of GATAD2A mRNA (PMID 36877189)
- [[Gasoline co-treated with Ethanol] results in increased abundance of [the compound co-treated with Polycyclic Aromatic Hydrocarbons]] which results in increased expression of GATD1 mRNA (PMID 29432896)
- [Air Pollutants results in increased abundance of the compound] which results in decreased expression of GBE1 mRNA (PMID 37586242)
- [Air Pollutants results in increased abundance of the compound] which results in decreased expression of GBP1 mRNA (PMID 38156290)
- [[Gasoline co-treated with 1-Butanol] results in increased abundance of [the compound co-treated with Polycyclic Aromatic Hydrocarbons]] which results in increased expression of GBP1 mRNA (PMID 29432896)
- [[Gasoline co-treated with isobutyl alcohol] results in increased abundance of [the compound co-treated with Polycyclic Aromatic Hydrocarbons]] which results in increased expression of GBP1 mRNA (PMID 29432896)
- [Air Pollutants results in increased abundance of the compound] which results in decreased expression of GBP3 mRNA (PMID 37586242)
- [Air Pollutants results in increased abundance of the compound] which results in decreased expression of GBP4 mRNA (PMID 38156290)
- [Air Pollutants results in increased abundance of the compound] which results in increased expression of GBP5 mRNA (PMID 37586242)
- [Air Pollutants results in increased abundance of the compound] which results in increased expression of GBX2 mRNA (PMID 37586242)
- [Air Pollutants results in increased abundance of the compound] which results in decreased expression of GCA mRNA (PMID 37586242)
- [Air Pollutants results in increased abundance of the compound analog] which results in increased expression of GCAWKR mRNA (PMID 38156290)
- [Air Pollutants results in increased abundance of the compound] which results in increased expression of GCAWKR mRNA (PMID 38156290)
- [Air Pollutants results in increased abundance of the compound analog] which results in increased expression of GCC1 mRNA (PMID 38156290)
- [Air Pollutants results in increased abundance of the compound] which results in increased expression of GCC1 mRNA (PMID 38156290)
- [Air Pollutants results in increased abundance of the compound] which results in decreased expression of GCFC2 mRNA (PMID 37586242)
- [Air Pollutants results in increased abundance of the compound] which results in increased expression of GCFC2 mRNA (PMID 38156290)
- [Air Pollutants results in increased abundance of the compound analog] which results in increased expression of GCH1 mRNA (PMID 38156290)
- [Air Pollutants results in increased abundance of the compound] which results in decreased expression of GCH1 mRNA (PMID 37586242)
- [Air Pollutants results in increased abundance of the compound] which results in increased expression of GCH1 mRNA (PMID 38156290)
- [Air Pollutants results in increased abundance of the compound analog] which results in decreased expression of GCHFR mRNA (PMID 38156290)
- [Air Pollutants results in increased abundance of the compound] which results in decreased expression of GCHFR mRNA (PMID 38156290)
- [Air Pollutants results in increased abundance of the compound analog] which results in increased expression of GCLC mRNA (PMID 38156290)
- [Air Pollutants results in increased abundance of the compound] which results in increased expression of GCLC mRNA (PMID 38156290)
- [Vehicle Emissions results in increased abundance of the compound] which results in decreased expression of GCLC mRNA (PMID 37832483)
- [Vehicle Emissions results in increased abundance of the compound] which results in decreased expression of GCLC protein (PMID 37832483)
- [Air Pollutants results in increased abundance of the compound analog] which results in increased expression of GCLM mRNA (PMID 38156290)
- [Air Pollutants results in increased abundance of the compound] which results in decreased expression of GCLM mRNA (PMID 37586242)
- [Air Pollutants results in increased abundance of the compound] which results in increased expression of GCLM mRNA (PMID 30278417, 38156290)
- [[Gasoline co-treated with 1-Butanol] results in increased abundance of [the compound co-treated with Polycyclic Aromatic Hydrocarbons]] which results in increased expression of GCLM mRNA (PMID 29432896)
- [Air Pollutants results in increased abundance of the compound] which results in decreased expression of GCNA mRNA (PMID 37586242)
- [Air Pollutants results in increased abundance of the compound] which results in increased expression of GCNT4 mRNA (PMID 37586242)
- [Air Pollutants results in increased abundance of the compound] which results in decreased expression of GCSAM mRNA (PMID 38156290)
- [Air Pollutants results in increased abundance of the compound] which results in decreased expression of GCSH mRNA (PMID 37586242)
- [Air Pollutants results in increased abundance of the compound] which results in increased expression of GDAP2 mRNA (PMID 38156290)
- [Air Pollutants results in increased abundance of the compound] which results in decreased expression of GDF11 mRNA (PMID 38156290)
- [Air Pollutants results in increased abundance of the compound analog] which results in increased expression of GDF15 mRNA (PMID 38156290)
- [Air Pollutants results in increased abundance of the compound] which results in increased expression of GDF15 mRNA (PMID 38156290)
- [[Gasoline co-treated with 1-Butanol] results in increased abundance of [the compound co-treated with Polycyclic Aromatic Hydrocarbons]] which results in increased expression of GDF15 mRNA (PMID 29432896)
- [Gasoline results in increased abundance of [the compound co-treated with Polycyclic Aromatic Hydrocarbons]] which results in increased expression of GDF15 mRNA (PMID 29432896)
- [Air Pollutants results in increased abundance of the compound] which results in decreased expression of GDF5 mRNA (PMID 37586242)
- [Air Pollutants results in increased abundance of the compound analog] which results in decreased expression of GDF6 mRNA (PMID 38156290)
- [Air Pollutants results in increased abundance of the compound] which results in decreased expression of GDF6 mRNA (PMID 38156290)
- [Air Pollutants results in increased abundance of the compound] which results in decreased expression of GDF7 mRNA (PMID 38156290)
- [Air Pollutants results in increased abundance of the compound analog] which results in decreased expression of GDPD5 mRNA (PMID 38156290)
- [Air Pollutants results in increased abundance of the compound] which results in decreased expression of GDPD5 mRNA (PMID 38156290)
- [Air Pollutants results in increased abundance of the compound] which results in decreased expression of GEMIN2 mRNA (PMID 37586242)
- [GEMIN4 gene SNP affects the susceptibility to [Air Pollutants results in increased abundance of the compound]] which affects the expression of MIR1-1 (PMID 24257509)
- [GEMIN4 gene SNP affects the susceptibility to [Air Pollutants results in increased abundance of the compound]] which affects the expression of MIR126 (PMID 24257509)
- [GEMIN4 gene SNP affects the susceptibility to [Air Pollutants results in increased abundance of the compound]] which affects the expression of MIR146A (PMID 24257509)
- [GEMIN4 gene SNP affects the susceptibility to [Air Pollutants results in increased abundance of the compound]] which affects the expression of MIR222 (PMID 24257509)
- [GEMIN4 gene SNP affects the susceptibility to [Air Pollutants results in increased abundance of the compound]] which affects the expression of MIR9-1 (PMID 24257509)
- GEMIN4 SNP affects the reaction [the compound affects the expression of ICAM1 protein] (PMID 21600003)
- GEMIN4 SNP affects the reaction [the compound affects the expression of VCAM1 protein] (PMID 21600003)
- [Air Pollutants results in increased abundance of the compound] which results in decreased expression of GEMIN5 mRNA (PMID 37586242)
- [Air Pollutants results in increased abundance of the compound] which results in decreased expression of GEMIN6 mRNA (PMID 37586242)
- [Air Pollutants results in increased abundance of the compound] which affects the methylation of GET1 gene (PMID 38723642)
- [Air Pollutants results in increased abundance of the compound] which results in decreased expression of GET1 mRNA (PMID 37586242)
- [Air Pollutants results in increased abundance of the compound] which results in decreased expression of GFM1 mRNA (PMID 37586242)
- [Vehicle Emissions results in increased abundance of the compound] which results in increased expression of GFM1 mRNA (PMID 36877189)
- [Vehicle Emissions results in increased abundance of the compound] which results in decreased expression of GFM2 mRNA (PMID 36877189)
- [Air Pollutants results in increased abundance of the compound analog] which results in decreased expression of GFOD1 mRNA (PMID 38156290)
- [Air Pollutants results in increased abundance of the compound] which results in decreased expression of GFOD1 mRNA (PMID 38156290)
- [Air Pollutants results in increased abundance of the compound analog] which results in increased expression of GFPT1 mRNA (PMID 38156290)
- [Air Pollutants results in increased abundance of the compound] which results in increased expression of GFPT1 mRNA (PMID 38156290)
- [Air Pollutants results in increased abundance of the compound] which affects the methylation of and affects the expression of GGA1 mRNA (PMID 33212358)
- [Air Pollutants results in increased abundance of the compound] which results in increased expression of GGA3 mRNA (PMID 37586242)
- [Air Pollutants results in increased abundance of the compound] which results in increased expression of GGACT mRNA (PMID 38156290)
- [Air Pollutants results in increased abundance of the compound] which results in decreased expression of GGCT mRNA (PMID 37586242)
- [Air Pollutants results in increased abundance of the compound] which results in decreased expression of GGH mRNA (PMID 37586242)
- [Air Pollutants results in increased abundance of the compound] which results in decreased expression of GGPS1 mRNA (PMID 37586242)
- [Vehicle Emissions results in increased abundance of the compound] which results in decreased expression of GGT1 mRNA (PMID 36877189)
- [Air Pollutants results in increased abundance of the compound analog] which results in decreased expression of GGT5 mRNA (PMID 38156290)
- [Air Pollutants results in increased abundance of the compound] which results in decreased expression of GGT5 mRNA (PMID 38156290)
- [Air Pollutants results in increased abundance of the compound analog] which results in decreased expression of GGT6 mRNA (PMID 38156290)
- [Air Pollutants results in increased abundance of the compound] which affects the methylation of GGT6 gene (PMID 38723642)
- [Air Pollutants results in increased abundance of the compound] which results in decreased expression of GGT6 mRNA (PMID 38156290)
- [Air Pollutants results in increased abundance of the compound] which results in increased expression of GGTLC1 mRNA (PMID 37586242)
- [Air Pollutants results in increased abundance of the compound] which results in decreased expression of GHET1 mRNA (PMID 38200189)
- [Air Pollutants results in increased abundance of the compound] which results in decreased expression of GHITM mRNA (PMID 37586242)
- [Air Pollutants results in increased abundance of the compound] which results in increased expression of GIGYF1 mRNA (PMID 37586242)
- [Vehicle Emissions results in increased abundance of the compound] which results in decreased expression of GIGYF2 mRNA (PMID 36877189)
- [Air Pollutants results in increased abundance of the compound] which results in decreased expression of GIN1 mRNA (PMID 37586242)
- [Air Pollutants results in increased abundance of the compound] which results in decreased expression of GINM1 mRNA (PMID 37586242)
- [Air Pollutants results in increased abundance of the compound] which results in decreased expression of GINS1 mRNA (PMID 37586242)
- [Air Pollutants results in increased abundance of the compound] which results in decreased expression of GINS3 mRNA (PMID 37586242)
- [Air Pollutants results in increased abundance of the compound] which results in decreased expression of GIPC1 mRNA (PMID 38156290)
- [Air Pollutants results in increased abundance of the compound] which results in increased expression of GIPC1 mRNA (PMID 37586242)
- [[Gasoline co-treated with 1-Butanol] results in increased abundance of [the compound co-treated with Polycyclic Aromatic Hydrocarbons]] which results in increased expression of GIPC1 mRNA (PMID 29432896)
- Acetylcysteine inhibits the reaction [[Air Pollutants results in increased abundance of the compound] which results in increased expression of GJA1 protein] (PMID 37692924)
- [Air Pollutants results in increased abundance of the compound analog] which results in decreased expression of GJA1 mRNA (PMID 38156290)
- [Air Pollutants results in increased abundance of the compound] which results in decreased expression of GJA1 mRNA (PMID 37586242, 38156290)
- [Air Pollutants results in increased abundance of the compound] which results in increased expression of GJA1 mRNA (PMID 37692924)
- [Air Pollutants results in increased abundance of the compound] which results in increased expression of GJA1 protein (PMID 37692924)
- [Air Pollutants results in increased abundance of the compound] which results in increased expression of GJA8 mRNA (PMID 37586242)
- [Air Pollutants results in increased abundance of the compound] which results in increased expression of GJB2 mRNA (PMID 38156290)
- [[Gasoline co-treated with 1-Butanol] results in increased abundance of [the compound co-treated with Polycyclic Aromatic Hydrocarbons]] which results in increased expression of GJB2 mRNA (PMID 29432896)
- [[Gasoline co-treated with isobutyl alcohol] results in increased abundance of [the compound co-treated with Polycyclic Aromatic Hydrocarbons]] which results in increased expression of GJB2 mRNA (PMID 29432896)
- [Gasoline results in increased abundance of [the compound co-treated with Polycyclic Aromatic Hydrocarbons]] which results in increased expression of GJB2 mRNA (PMID 29432896)
- [Gasoline results in increased abundance of [the compound co-treated with Polycyclic Aromatic Hydrocarbons]] which results in increased expression of GJB3 mRNA (PMID 29432896)
- [Air Pollutants results in increased abundance of the compound] which results in decreased expression of GJB5 mRNA (PMID 38156290)
- [Vehicle Emissions results in increased abundance of the compound] which results in decreased expression of GJC1 mRNA (PMID 36877189)
- [Air Pollutants results in increased abundance of the compound] which results in decreased expression of GJC2 mRNA (PMID 32487172)
- [Air Pollutants results in increased abundance of the compound] which results in increased expression of GK mRNA (PMID 38156290)
- [Air Pollutants results in increased abundance of the compound] which results in decreased expression of GLA mRNA (PMID 37586242)
- Acetylcysteine inhibits the reaction [[Vehicle Emissions results in increased abundance of the compound] which results in increased activity of GLB1 protein] (PMID 31551408)
- Fish Oils inhibits the reaction [[Vehicle Emissions results in increased abundance of the compound] which results in increased activity of GLB1 protein] (PMID 30669248)
- [[Gasoline co-treated with 1-Butanol] results in increased abundance of [the compound co-treated with Polycyclic Aromatic Hydrocarbons]] which results in increased expression of GLB1 mRNA (PMID 29432896)
- [Gasoline results in increased abundance of [the compound co-treated with Polycyclic Aromatic Hydrocarbons]] which results in increased expression of GLB1 mRNA (PMID 29432896)
- KDM2A protein affects the reaction [[Vehicle Emissions results in increased abundance of the compound] which results in increased activity of GLB1 protein] (PMID 31551408)
- N-(1,2,3,5,6,7-hexahydro-S-indacen-4-ylcarbamoyl)-4-(2-hydroxy-2-propanyl)-2-furansulfonamide inhibits the reaction [the compound results in increased expression of GLB1 protein] (PMID 33159583)
- NOTCH1 protein affects the reaction [the compound results in increased expression of GLB1 protein] (PMID 33159583)
- TET1 protein affects the reaction [[Vehicle Emissions results in increased abundance of the compound] which results in increased activity of GLB1 protein] (PMID 31551408)
- [Vehicle Emissions results in increased abundance of the compound] which results in increased activity of GLB1 protein (PMID 30669248, 31551408)
- [Air Pollutants results in increased abundance of the compound analog] which results in decreased expression of GLCCI1 mRNA (PMID 38156290)
- [Air Pollutants results in increased abundance of the compound] which results in decreased expression of GLCE mRNA (PMID 37586242)
- [Air Pollutants results in increased abundance of the compound analog] which results in decreased expression of GLDC mRNA (PMID 38156290)
- [Air Pollutants results in increased abundance of the compound] which results in decreased expression of GLDC mRNA (PMID 38156290)
- [[Gasoline co-treated with 1-Butanol] results in increased abundance of [the compound co-treated with Polycyclic Aromatic Hydrocarbons]] which results in increased expression of GLDC mRNA (PMID 29432896)
- [[Gasoline co-treated with Ethanol] results in increased abundance of [the compound co-treated with Polycyclic Aromatic Hydrocarbons]] which results in increased expression of GLDC mRNA (PMID 29432896)
- [[Gasoline co-treated with isobutyl alcohol] results in increased abundance of [the compound co-treated with Polycyclic Aromatic Hydrocarbons]] which results in increased expression of GLDC mRNA (PMID 29432896)
- [Gasoline results in increased abundance of [the compound co-treated with Polycyclic Aromatic Hydrocarbons]] which results in increased expression of GLDC mRNA (PMID 29432896)
- [Air Pollutants results in increased abundance of the compound] which results in increased expression of GLDN mRNA (PMID 32487172)
- [Air Pollutants results in increased abundance of the compound] which results in decreased expression of GLI1 mRNA (PMID 38156290)
- [Air Pollutants results in increased abundance of the compound] which results in decreased expression of GLI2 mRNA (PMID 38156290)
- [Air Pollutants results in increased abundance of the compound] which results in decreased expression of GLIPR1 mRNA (PMID 37586242)
- [[Gasoline co-treated with 1-Butanol] results in increased abundance of [the compound co-treated with Polycyclic Aromatic Hydrocarbons]] which results in increased expression of GLIPR1 mRNA (PMID 29432896)
- [[Gasoline co-treated with Ethanol] results in increased abundance of [the compound co-treated with Polycyclic Aromatic Hydrocarbons]] which results in increased expression of GLIPR1 mRNA (PMID 29432896)
- [[Gasoline co-treated with 1-Butanol] results in increased abundance of [the compound co-treated with Polycyclic Aromatic Hydrocarbons]] which results in decreased expression of GLIPR2 mRNA (PMID 29432896)
- [[Gasoline co-treated with isobutyl alcohol] results in increased abundance of [the compound co-treated with Polycyclic Aromatic Hydrocarbons]] which results in decreased expression of GLIPR2 mRNA (PMID 29432896)
- [Air Pollutants results in increased abundance of the compound analog] which results in decreased expression of GLIS2 mRNA (PMID 38156290)
- [Air Pollutants results in increased abundance of the compound] which results in decreased expression of GLIS2 mRNA (PMID 37586242, 38156290)
- [Air Pollutants results in increased abundance of the compound] which results in decreased expression of GLIS3 mRNA (PMID 37586242)
- [[Gasoline co-treated with 1-Butanol] results in increased abundance of [the compound co-treated with Polycyclic Aromatic Hydrocarbons]] which results in decreased expression of GLIS3 mRNA (PMID 29432896)

Compound: Particulate Matter (MeSH D052638)
